Pathway: Anti-HIV agents
KEGG reference pathway map07053
Class: Pathway map

Compounds
* AMD 070 (C20266)
